TNF signaling Kegg Pathway report for up-regulated DEGS caused by WYE (Low) 15 μg/ml vs. untreated controls after meeting selection criteria; -2<x>+2 fold change, p-Value <0.05 and FDR p-Value <0.05. Up-regulated DEGS are demarcated by a red star
Effects of Wild Yam Root (Dioscorea villosa) Extract on the Gene Expression Profile of Triple-negative Breast Cancer Cells. ELIZABETH MAZZIO, et al. Cancer Genomics Proteomics. 2021 Nov-Dec;18(6):735-755. PMC8569819, F8

Possible Homo sapiens genes, matched automatically to the figure's text: TNF, FADD, ITCH, CA1, CIC, MAG, EDN1
